Gibberellin A12 biosynthesis
Organism: Solanum lycopersicum. WikiPathways WP2628.
Classified as: classic metabolic pathway

Pathway that describes the biosynthesis of gibberellin A12 (GA12).

This pathway has been manually created based on Lycocyc content

Interactions (the order is not curated; it follows the arrows of the diagram):
1. all-trans-geranyl-geranyl diphosphate leads to Metaboliteent-copalyl diphosphate (catalysed by ent-copalyl diphosphate synthase)
2. Metaboliteent-copalyl diphosphate leads to ent-kaur-16-ene (catalysed by ent-kaurene synthase)
3. ent-kaur-16-ene leads to ent-kaur-16-en-19-ol (catalysed by ent-kaurene oxidase)
4. ent-kaur-16-en-19-ol leads to ent-kaur-16-en-19-al (catalysed by ent-kaurene oxidase)
5. ent-kaur-16-en-19-al leads to ent-kaurenoate (catalysed by ent-kaurene oxidase)
6. ent-kaurenoate leads to ent-7-α-hydroxykaurenoate (catalysed by ent-kaurenoic acid oxidase)
7. ent-7-α-hydroxykaurenoate leads to GA12-aldehyde (catalysed by ent-kaurenoic acid oxidase)
8. GA12-aldehyde leads to GA12 (catalysed by ent-kaurenoic acid oxidase)

Metabolites: Metaboliteent-copalyl diphosphate (CHEBI:28151), ent-kaur-16-ene (CHEBI:15415), all-trans-geranyl-geranyl diphosphate (CHEBI:48861), ent-kaur-16-en-19-ol (Wikidata Q27089429), ent-7-α-hydroxykaurenoate (CHEBI:15419), ent-kaurenoate (CHEBI:15417), GA12-aldehyde (CHEBI:15610), GA12 (Wikidata Q27104111), ent-kaur-16-en-19-al (CHEBI:15418)

References:
- Naithani S et al. (2014) VitisCyc: a metabolic pathway knowledgebase for grapevine (Vitis vinifera). Front Plant Sci. PMID 25538713